Target: MAPKAPK2
Organism: Homo sapiens
Identifier: P49137
Protein name: MAP kinase-activated protein kinase 2

Regulation collected from pathway and interaction resources:
1. MAPK14 (Mitogen-activated protein kinase 14) activates MAPKAPK2 [ACSN, BEL-Large-Corpus, BioGRID, CA1, Cui2007, ELM, HINT, HPRD, HPRD-phos, InnateDB, IntAct, KEGG, KEGG-MEDICUS, Lit-BM-17, Macrophage, PhosphoNetworks, PhosphoPoint, PhosphoSite, RLIMS-P, Reactome, SIGNOR, SPIKE, SignaLink3, Wang, dbPTM, iPTMnet, phosphoELM; PMID 11274345, 12738796, 15187187, 18039929, 17395714, 7592979, 7923353, 23047924, 25255283, 10581204, 10922375, 11042204, 17255097, 21675959, 25852190, 26496610, 32649858, 32707033, 33961781, 34686655, 35271311, 18669648, 8846784, 9768359, 21988832, 25241761, 16456544, 23455922, 23602568, 26186194, 17906627, 14499342, 27898710, 15629715, 11551945, 18988627, 21071413, 23331499, 9922370]
2. MAPKAPK2 (MAP kinase-activated protein kinase 2) acts on MAPKAPK2 [BioGRID, HINT, HPRD, InnateDB, Lit-BM-17, PhosphoSite, iPTMnet, phosphoELM; PMID 20057052, 12171911, 12791252, 17449059, 17576063, 18695677, 19919896, 21565500, 21675959, 24316826, 32649858, 8995385, 8846784, 12565831]
3. MAPK1 (Mitogen-activated protein kinase 1) activates MAPKAPK2 [CA1, Cui2007, ELM, HINT, HPRD, Kinexus, Lit-BM-17, PhosphoNetworks, PhosphoSite, SIGNOR, Sparser, Wang, iPTMnet, phosphoELM; PMID 1327754, 7592979, 23047924, 25255283, 12861023, 21675959, 8846784, 15094067, 8995385]
4. MAPK11 (Mitogen-activated protein kinase 11) acts on MAPKAPK2 [ACSN, HINT, Reactome, Wang; PMID 11274345, 12738796, 15187187, 18039929, 33961781, 35271311]
5. MAPK3 (Mitogen-activated protein kinase 3) activates MAPKAPK2 [HINT, HPRD, Lit-BM-17, PhosphoSite, SIGNOR, Wang, iPTMnet, phosphoELM; PMID 14499342, 21675959, 17242355, 7592979, 14967450, 23583303]
6. MAPK12 (Mitogen-activated protein kinase 12) activates MAPKAPK2 [ACSN, Wang; PMID 11274345, 12738796, 15187187, 18039929]
7. MAPK13 (Mitogen-activated protein kinase 13) activates MAPKAPK2 [ACSN, Wang; PMID 11274345, 12738796, 15187187, 18039929]
8. AKT1 (RAC-alpha serine/threonine-protein kinase) acts on MAPKAPK2 [HINT, HPRD, Lit-BM-17, PhosphoPoint; PMID 11042204, 17510053, 25241761]
9. EEF2K (Eukaryotic elongation factor 2 kinase) acts on MAPKAPK2 [HPRD, PhosphoPoint, SIGNOR; PMID 12171600]
10. MAPK10 (Mitogen-activated protein kinase 10) acts on MAPKAPK2 [HPRD, NetworKIN, PhosphoSite, phosphoELM; PMID 17570479]
11. MAPK8 (Mitogen-activated protein kinase 8) acts on MAPKAPK2 [HPRD, NetworKIN, PhosphoSite, phosphoELM; PMID 17570479]
12. MAPK9 (Mitogen-activated protein kinase 9) acts on MAPKAPK2 [HPRD, NetworKIN, PhosphoSite, phosphoELM; PMID 17570479]
13. PPP2CA (Serine/threonine-protein phosphatase 2A catalytic subunit alpha isoform) acts on MAPKAPK2 [DEPOD; PMID 1327754]
14. PPP2CB (Serine/threonine-protein phosphatase 2A catalytic subunit beta isoform) acts on MAPKAPK2 [DEPOD; PMID 1327754]
15. Signalling regulators without a cited paper, each activates MAPKAPK2: IL1A, TNF [Wang]
16. Signalling regulators without a cited paper, each acts on MAPKAPK2: MAPK15, MAPK4, MAPK6, MAPK7, NLK [HPRD, PhosphoSite, phosphoELM]
17. AR (Androgen receptor) induces transcription of MAPKAPK2 [ExTRI, HTRIdb; PMID 23365759, 20610535]
18. Phosphorylation at Ser9 by MAPK1 [KEA, PhosphoNetworks, PhosphoSite, phosphoELM; PMID 8846784]
19. Phosphorylation at Thr25 by MAPK1 [HPRD, KEA, PhosphoNetworks, PhosphoSite, Sparser, phosphoELM; PMID 8846784]; MAPK14 [HPRD, KEA, PhosphoNetworks, PhosphoSite, SIGNOR, phosphoELM; PMID 8846784]; MAPK9 [HPRD, KEA, PhosphoSite, phosphoELM; PMID 17570479]; MAPK3 [HPRD, PhosphoSite, phosphoELM]; MAPK6 [HPRD, PhosphoSite, phosphoELM]; MAPK4 [HPRD, PhosphoSite, phosphoELM]; MAPK7 [HPRD, PhosphoSite, phosphoELM]; MAPK15 [HPRD, PhosphoSite, phosphoELM]; MAPK8 [HPRD, PhosphoSite, phosphoELM]; MAPK10 [HPRD, PhosphoSite, phosphoELM]; NLK [HPRD, PhosphoSite, phosphoELM]
20. Phosphorylation at Tyr63 by MAPK1 [KEA; PMID 8846784]
21. Phosphorylation at Thr206 by MAPK14 [HPRD, KEA, PhosphoSite, SIGNOR; PMID 7592979]
22. Phosphorylation at Thr222 by MAPK14 [HPRD, KEA, PhosphoNetworks, PhosphoSite, RLIMS-P, Reactome, SIGNOR, dbPTM, phosphoELM; PMID 18669648, 7592979, 8846784, 14499342, 27898710]; MAPK1 [HPRD, KEA, PhosphoNetworks, PhosphoSite, SIGNOR, phosphoELM; PMID 8846784]; MAPK10 [HPRD, KEA, PhosphoSite, phosphoELM; PMID 17570479]; MAPK3 [HPRD, PhosphoSite, phosphoELM]; MAPK6 [HPRD, PhosphoSite, phosphoELM]; MAPK4 [HPRD, PhosphoSite, phosphoELM]; MAPK7 [HPRD, PhosphoSite, phosphoELM]; MAPK15 [HPRD, PhosphoSite, phosphoELM]; MAPK8 [HPRD, PhosphoSite, phosphoELM]; MAPK9 [HPRD, PhosphoSite, phosphoELM]; NLK [HPRD, PhosphoSite, phosphoELM]
23. Phosphorylation at Ser272 by MAPK14 [BEL-Large-Corpus, HPRD, KEA, PhosphoNetworks, PhosphoSite, Reactome, SIGNOR, dbPTM, phosphoELM; PMID 8846784, 14499342]; MAPK1 [HPRD, KEA, PhosphoSite, SIGNOR, phosphoELM; PMID 8846784]; MAPK9 [HPRD, KEA, PhosphoSite, phosphoELM; PMID 17570479]; MAPK3 [HPRD, PhosphoSite, phosphoELM]; MAPK6 [HPRD, PhosphoSite, phosphoELM]; MAPK4 [HPRD, PhosphoSite, phosphoELM]; MAPK7 [HPRD, PhosphoSite, phosphoELM]; MAPK15 [HPRD, PhosphoSite, phosphoELM]; MAPK8 [HPRD, PhosphoSite, phosphoELM]; MAPK10 [HPRD, PhosphoSite, phosphoELM]; NLK [HPRD, PhosphoSite, phosphoELM]
24. Phosphorylation at Thr317 by MAPK14 [HPRD, KEA, PhosphoSite, SIGNOR; PMID 7592979]
25. Phosphorylation at Thr334 by MAPK14 [HPRD, KEA, PhosphoNetworks, PhosphoSite, Reactome, SIGNOR, dbPTM, phosphoELM; PMID 7592979, 8846784, 16456544, 14499342]; MAPK1 [HPRD, KEA, PhosphoNetworks, PhosphoSite, SIGNOR, phosphoELM; PMID 8846784]; MAPK8 [HPRD, KEA, PhosphoSite, phosphoELM; PMID 17570479]; MAPK3 [HPRD, PhosphoSite, phosphoELM]; MAPK6 [HPRD, PhosphoSite, phosphoELM]; MAPK4 [HPRD, PhosphoSite, phosphoELM]; MAPK7 [HPRD, PhosphoSite, phosphoELM]; MAPK15 [HPRD, PhosphoSite, phosphoELM]; MAPK9 [HPRD, PhosphoSite, phosphoELM]; MAPK10 [HPRD, PhosphoSite, phosphoELM]; NLK [HPRD, PhosphoSite, phosphoELM]
26. Phosphorylation at Thr338 by MAPKAPK2 [HPRD, KEA, PhosphoSite, phosphoELM; PMID 8846784]

Intercellular roles and location: intracellular, receptor, transmembrane
SIGNOR pathways: P38 Signaling
NetPath pathways: B cell receptor (BCR); Fibroblast growth factor-1 (FGF1); Interleukin-2 (IL-2); Interleukin-6 (IL-6); Leptin; Oncostatin-M (OSM); Thyroid-stimulating hormone (TSH); Tumor necrosis factor (TNF) alpha
SignaLink pathways: Receptor tyrosine kinase